CREB cascade
Cyclic AMP response element binding protein and brain-derived neurotrophic factor: Molecules that modulate our mood?. A Nair, et al. J Biosci. 2006 Sep;31(3):423-424. PMC4820646, F1

The CREB cascade. CREB is regulated by diverse signalling pathways, and can thus serve as a central integrator for the actions of numerous external stimuli, including antidepressants (ADT). Antidepressants which have distinct acute targets are known to recruit several signal transduction pathways, including cyclic AMP – protein kinase A (cAMP-PKA) cascade, the MAP kinase signalling pathway (MEK/ERK) as well as calcium and phospholipase C (PLC) signalling. A downstream consequence of enhanced CREB function is thought to be the increased expression of target genes like the neurotrophin, brain-derived neurotrophic factor (BDNF), and neuropeptide Y (NPY), which may contribute to the ADT-mediated changes in structural plasticity and behaviour.

Text mining of the figure suggests these Homo sapiens genes: PLCD3, PRKCZ, RPS6KA2, NPY, PRKCQ, CREB5, PRKAR2B, CREB3L1, RPS6KA3, PRKAR2A, PRKACG, PRKAR1A, PRKAR1B, PRKCI, PRKACA, MAP2K1, MAP2K2, PLCB1, BDNF, CAMK1D, CAMK1G, PLCB4, PLCE1, PLCB2, PLCB3, PRKCG, RPS6KA1, ATF1, CREB3L2, CREB1, CREB3L3, CAMK4, CAMK2A, CAMK2B, PRKCH, PRKD3, PRKCA, PRKCE, PRKCD, MAPK3, MAPK1, PRKACB, PRKCB, CAMK2D, CAMK2G, PLCD1, ATF2, PLCD4, PLCZ1, CREM, CREB3L4, CAMK1, PLCG1, PLCG2, CREB3
